MNXR113894: L-galactonate:NAD+ oxidoreductase

Reaction: NADH + beta-D-galacturonate + H(+) = L-galactonate + NAD(+)
Mass and charge balanced.
Compounds:
- NADH (MNXM10; chebi:57945), C21H27N7O14P2, charge -2, SMILES NC(=O)C1=CN([C@@H]2O[C@H](COP(=O)([O-])OP(=O)([O-])OC[C@H]3O[C@@H](N4C=NC5=C4N=CN=C5N)[C@H](O)[C@@H]3O)[C@@H](O)[C@H]2O)C=CC1
- beta-D-galacturonate (MNXM1106181; chebi:85312), C6H9O7, charge -1, SMILES O=C([O-])[C@H]1O[C@@H](O)[C@H](O)[C@@H](O)[C@H]1O
- H(+) (MNXM1; mnx:PROTON), H, charge 1, SMILES [H+]
- L-galactonate (MNXM636; chebi:53071), C6H11O7, charge -1, SMILES O=C([O-])[C@@H](O)[C@H](O)[C@H](O)[C@@H](O)CO
- NAD(+) (MNXM8; chebi:57540), C21H26N7O14P2, charge -1, SMILES NC(=O)C1=CC=C[N+]([C@@H]2O[C@H](COP(=O)([O-])OP(=O)([O-])OC[C@H]3O[C@@H](N4C=NC5=C4N=CN=C5N)[C@H](O)[C@@H]3O)[C@@H](O)[C@H]2O)=C1
EC numbers: 1.1.1.-

The same reaction in each source database:
- KEGG R10565 (L-galactonate:NAD+ oxidoreductase): L-Galactonate + NAD+ <=> D-Galacturonate + NADH + H+
- ModelSEED rxn21751 (D-galacturonate reductase; L-galactonate:NAD+ oxidoreductase; RXN-11383.c): NADH + H+ + D-Galacturonate = NAD + L-Galactonate
